Organism: Homo sapiens

Regulation collected from pathway and interaction resources:
1. PRKCA (Protein kinase C alpha type) acts on [this gene product] [HPRD, HPRD-phos, NetworKIN, PhosphoPoint, PhosphoSite, SIGNOR, iPTMnet, phosphoELM; PMID 14636580, 17570479]
2. PRKACA (cAMP-dependent protein kinase catalytic subunit alpha) inhibits [this gene product] [HPRD, HPRD-phos, PhosphoPoint, PhosphoSite, SIGNOR, iPTMnet, phosphoELM; PMID 14636580]
3. Signalling regulators without a cited paper, each activates [this gene product]: PLK4 [Wang, iPTMnet]
4. Signalling regulators without a cited paper, each acts on [this gene product]: PRKCB, PRKCD, PRKCE, PRKCG, PRKX, PRKY [HPRD, PhosphoSite, phosphoELM]
5. FHL2 (Four and a half LIM domains protein 2) represses transcription of [this gene product] [GOA; PMID 15509787]
6. FOXC2 (Forkhead box protein C2) induces transcription of [this gene product] [ExTRI, GEREDB, TFactS; PMID 19170063]
7. SMAD1 (SMAD family member 1) induces transcription of [this gene product] [SIGNOR; PMID 22219353]
8. SMAD5 (SMAD family member 5) induces transcription of [this gene product] [SIGNOR; PMID 22219353]
9. hsa-miR-196a-5p targets the mRNA of [this gene product] [miRTarBase; PMID 35466323]
10. Phosphorylation at Ser98 by PRKCA [HPRD, KEA, PhosphoSite, SIGNOR, phosphoELM; PMID 14636580, 17570479]; PRKACA [HPRD, KEA, PhosphoSite, SIGNOR, phosphoELM; PMID 14636580]; PRKX [HPRD, PhosphoSite, phosphoELM]; PRKY [HPRD, PhosphoSite, phosphoELM]; PRKCB [HPRD, PhosphoSite, phosphoELM]; PRKCG [HPRD, PhosphoSite, phosphoELM]; PRKCD [HPRD, PhosphoSite, phosphoELM]; PRKCE [HPRD, PhosphoSite, phosphoELM]
11. Phosphorylation at Thr107 by PRKCA [HPRD, KEA, SIGNOR, phosphoELM; PMID 14636580]; PRKACA [HPRD, KEA, SIGNOR, phosphoELM; PMID 14636580]; PRKX [HPRD, phosphoELM]; PRKY [HPRD, phosphoELM]; PRKCB [HPRD, phosphoELM]; PRKCG [HPRD, phosphoELM]; PRKCD [HPRD, phosphoELM]; PRKCE [HPRD, phosphoELM]
12. Phosphorylation at Ser109 by PRKCA [HPRD, KEA, SIGNOR, phosphoELM; PMID 14636580]; PRKACA [HPRD, KEA, SIGNOR, phosphoELM; PMID 14636580]; PRKX [HPRD, phosphoELM]; PRKY [HPRD, phosphoELM]; PRKCB [HPRD, phosphoELM]; PRKCG [HPRD, phosphoELM]; PRKCD [HPRD, phosphoELM]; PRKCE [HPRD, phosphoELM]
13. Binding partners, no direction known: [this gene product] [HINT, HPRD; PMID 10924525, 15509787]; HAND2 [Cui2007, HPRD, Wang; PMID 10924525, 11812799]; NKX2-5 [Cui2007, Wang]; TCF12 [HPRD, HuRI; PMID 11802795]; TCF3 [HINT, HPRD, HuRI; PMID 16043483, 10924525, 11802795]

Intercellular roles and location: intracellular

Target: HAND1
Identifier: O96004
Protein name: Heart- and neural crest derivatives-expressed protein 1